One subsystem of iSFV_1184, a genome-scale metabolic model of Shigella flexneri 5 str. 8401: 8 reactions and 9 genes.

reaction | equation | compartment | EC | gene rule | PMID
Isocitrate lyase | Isocitrate => Glyoxylate + Succinate | cytosol | 4.1.3.1 | aceA | -
Malate synthase | Acetyl-CoA + Glyoxylate + H2O => Coenzyme A + H+ + L-Malate | cytosol | 2.3.3.9 | glcB | -
Malic enzyme (NAD) | L-Malate + Nicotinamide adenine dinucleotide => CO2 + Nicotinamide adenine dinucleotide - reduced + Pyruvate | cytosol | 1.1.1.38, 1.1.1.39 | sfcA | -
Malic enzyme (NADP) | L-Malate + Nicotinamide adenine dinucleotide phosphate => CO2 + Nicotinamide adenine dinucleotide phosphate - reduced + Pyruvate | cytosol | 1.1.1.40 | SFV_2507 | -
Inorganic diphosphatase | H2O + Diphosphate => H+ + 2 Phosphate | cytosol | 3.6.1.1 | surE or ppa or ppx | -
Inorganic triphosphatase | H2O + Inorganic triphosphate => H+ + Phosphate + Diphosphate | cytosol | 3.6.1.25 | ppx or surE | -
Phosphoenolpyruvate carboxylase | CO2 + H2O + Phosphoenolpyruvate => H+ + Oxaloacetate + Phosphate | cytosol | 4.1.1.31 | ppc | -
Phosphoenolpyruvate carboxykinase | ATP + Oxaloacetate => ADP + CO2 + Phosphoenolpyruvate | cytosol | 4.1.1.49 | pckA | -

Genes: aceA, glcB, sfcA, SFV_2507, ppc, pckA, surE, ppa, ppx

Subsystem: Anaplerotic Reactions